Curated chemical-gene interactions, Comparative Toxicogenomics Database (part 11 of 28)
Organism: Homo sapiens

- [the compound Chloride results in increased abundance of the compound] which results in decreased expression of IER3 mRNA (PMID 35301059)
- [the compound Chloride results in increased abundance of the compound] which results in decreased expression of IFI27 mRNA (PMID 35301059)
- [the compound Chloride results in increased abundance of the compound] which results in decreased expression of IFI44L mRNA (PMID 35301059)
- [the compound analog co-treated with Selenium analog co-treated with zinc sulfide analog] affects the expression of IFNA1 mRNA (PMID 21481475)
- [the compound Chloride results in increased abundance of the compound] which results in decreased expression of IFNA16 mRNA (PMID 35301059)
- [the compound Chloride results in increased abundance of the compound] which results in decreased expression of IFNA21 mRNA (PMID 35301059)
- [the compound Chloride results in increased abundance of the compound] which results in decreased expression of IFNA6 mRNA (PMID 35301059)
- [the compound Chloride results in increased abundance of the compound] which results in decreased expression of IFNA8 mRNA (PMID 35301059)
- the compound inhibits the reaction [IFNG protein results in increased phosphorylation of STAT1 protein] (PMID 16843830)
- [the compound Chloride results in increased abundance of the compound] which results in decreased expression of IFNL2 mRNA (PMID 35301059)
- [the compound Chloride results in increased abundance of the compound] which results in increased expression of IFRD1 mRNA (PMID 31738976)
- [the compound Chloride results in increased abundance of the compound] which results in increased expression of IFT43 mRNA (PMID 35301059)
- [the compound Chloride results in increased abundance of the compound] which results in decreased expression of IGF1 mRNA (PMID 35301059)
- the compound promotes the reaction [IGF1 protein binds to IGF1R protein] (PMID 9648927)
- [the compound Chloride results in increased abundance of the compound] which results in decreased expression of IGF1R mRNA (PMID 35301059)
- the compound promotes the reaction [IGF2 protein binds to IGF1R protein] (PMID 9648927)
- [the compound Chloride results in increased abundance of the compound] which results in decreased expression of IGF2 mRNA (PMID 35301059)
- IGFALS protein binds to the compound (PMID 23896426)
- the compound inhibits the reaction [[Medroxyprogesterone Acetate co-treated with Cyclic AMP] results in increased expression of IGFBP1 mRNA] (PMID 39892737)
- the compound inhibits the reaction [[Medroxyprogesterone Acetate co-treated with Cyclic AMP] results in increased expression of IGFBP1 protein] (PMID 39892737)
- Fulvestrant inhibits the reaction [the compound results in decreased expression of IGFBP1 mRNA] (PMID 31646340)
- [the compound Chloride results in increased abundance of the compound] which results in decreased expression of IGFBP2 mRNA (PMID 29741670)
- [the compound Chloride results in increased abundance of the compound] which results in increased expression of IGFBP3 mRNA (PMID 29741670)
- Fulvestrant inhibits the reaction [the compound results in increased expression of IGFBP4 mRNA] (PMID 31646340)
- the compound inhibits the reaction [Fulvestrant results in increased expression of IGFBP5 mRNA] (PMID 31646340)
- IGH protein binds to the compound (PMID 23896426)
- IGHA1 protein binds to the compound (PMID 23896426)
- IGHG1 protein binds to the compound (PMID 23896426)
- IGHG4 protein binds to the compound (PMID 23896426)
- IGHM protein binds to the compound (PMID 23896426)
- IGK protein binds to the compound (PMID 23896426)
- IGKV3-20 protein binds to the compound (PMID 23896426)
- IGKV3D-15 protein binds to the compound (PMID 23896426)
- IGL protein binds to the compound (PMID 23896426)
- IGLV3-21 protein binds to the compound (PMID 23896426)
- [the compound Chloride results in increased abundance of the compound] which results in decreased expression of IGSF6 mRNA (PMID 35301059)
- [the compound Chloride results in increased abundance of the compound] which results in decreased expression of IHO1 mRNA (PMID 35301059)
- 2-bromopalmitate inhibits the reaction [[the compound Chloride results in increased abundance of the compound] which results in increased palmitoylation of IKBIP protein] (PMID 38195004)
- [the compound Chloride results in increased abundance of the compound] which results in increased expression of IKBIP mRNA (PMID 35301059)
- [the compound Chloride results in increased abundance of the compound] which results in increased palmitoylation of IKBIP protein (PMID 38195004)
- [the compound analog co-treated with Selenium analog co-treated with zinc sulfide analog] results in increased expression of IKBKB mRNA (PMID 21481475)
- the compound inhibits the reaction [Lipopolysaccharides results in increased phosphorylation of IKBKB protein] (PMID 27496894)
- [the compound Chloride results in increased abundance of the compound] which results in increased expression of IKBKG mRNA (PMID 35301059)
- [the compound Chloride results in increased abundance of the compound] which results in increased expression of IKZF1 mRNA (PMID 35301059)
- [the compound analog co-treated with Selenium analog co-treated with zinc sulfide analog] results in decreased expression of IL10 mRNA (PMID 21481475)
- [the compound analog co-treated with Selenium analog co-treated with zinc sulfide analog] results in increased expression of IL10 mRNA (PMID 21481475)
- [the compound Chloride results in increased abundance of the compound] which results in decreased expression of IL10 mRNA (PMID 32917723, 35301059)
- the compound results in increased expression of and results in increased secretion of IL10 protein (PMID 18082304)
- MitoTEMPO inhibits the reaction [[the compound Chloride results in increased abundance of the compound] which results in decreased expression of IL10 mRNA] (PMID 32917723)
- PPARG protein inhibits the reaction [[the compound Chloride results in increased abundance of the compound] which results in decreased expression of IL10 mRNA] (PMID 32917723)
- [the compound Chloride results in increased abundance of the compound] which results in decreased expression of IL12A mRNA (PMID 35301059)
- [the compound Chloride results in increased abundance of the compound] which results in decreased expression of IL12RB2 mRNA (PMID 35301059)
- [the compound Chloride results in increased abundance of the compound] which results in decreased expression of IL15RA mRNA (PMID 35301059)
- [the compound Chloride results in increased abundance of the compound] which results in decreased expression of IL17RD mRNA (PMID 35301059)
- 7-methyl-5-(1-((3-(trifluoromethyl)phenyl)acetyl)-2,3-dihydro-1H-indol-5-yl)-7H-pyrrolo(2,3-d)pyrimidin-4-amine inhibits the reaction [[the compound Chloride results in increased abundance of the compound] which results in increased expression of IL18 mRNA] (PMID 37300869)
- Acetylcysteine inhibits the reaction [[the compound Chloride results in increased abundance of the compound] which results in increased expression of IL18 mRNA] (PMID 37300869)
- Acetylcysteine inhibits the reaction [[the compound Chloride results in increased abundance of the compound] which results in increased expression of IL18 protein] (PMID 34510229)
- Acetylcysteine inhibits the reaction [[the compound Chloride results in increased abundance of the compound] which results in increased secretion of IL18 protein] (PMID 34510229)
- [the compound Chloride results in increased abundance of the compound] which results in increased expression of IL18 mRNA (PMID 34510229, 37300869)
- [the compound Chloride results in increased abundance of the compound] which results in increased expression of IL18 protein (PMID 34510229)
- [the compound Chloride results in increased abundance of the compound] which results in increased secretion of IL18 protein (PMID 34510229)
- NLRP3 protein affects the reaction [[the compound Chloride results in increased abundance of the compound] which results in increased expression of IL18 mRNA] (PMID 34510229)
- NLRP3 protein affects the reaction [[the compound Chloride results in increased abundance of the compound] which results in increased secretion of IL18 protein] (PMID 34510229)
- [the compound Chloride results in increased abundance of the compound] which results in decreased expression of IL19 mRNA (PMID 35301059)
- the compound results in increased expression of and results in increased secretion of IL1A protein (PMID 18082304)
- 1-(6-((3-methoxyestra-1,3,5(10)-trien-17-yl)amino)hexyl)-1H-pyrrole-2,5-dione inhibits the reaction [the compound results in increased expression of IL1B protein] (PMID 31463135)
- 7-methyl-5-(1-((3-(trifluoromethyl)phenyl)acetyl)-2,3-dihydro-1H-indol-5-yl)-7H-pyrrolo(2,3-d)pyrimidin-4-amine inhibits the reaction [[the compound Chloride results in increased abundance of the compound] which results in increased expression of IL1B mRNA] (PMID 37300869)
- Acetylcysteine inhibits the reaction [[the compound Chloride results in increased abundance of the compound] which results in increased expression of IL1B mRNA] (PMID 37300869)
- Acetylcysteine inhibits the reaction [[the compound Chloride results in increased abundance of the compound] which results in increased expression of IL1B protein] (PMID 34510229)
- Acetylcysteine inhibits the reaction [[the compound Chloride results in increased abundance of the compound] which results in increased secretion of IL1B protein] (PMID 34510229)
- [the compound analog co-treated with Selenium analog co-treated with zinc sulfide analog] results in increased expression of IL1B mRNA (PMID 21481475)
- [the compound Chloride results in increased abundance of the compound] promotes the reaction [Palmitic Acid results in increased expression of IL1B mRNA] (PMID 39296152)
- [the compound Chloride results in increased abundance of the compound] which results in increased expression of IL1B mRNA (PMID 34510229, 35301059, 37300869)
- [the compound Chloride results in increased abundance of the compound] which results in increased expression of IL1B protein (PMID 34510229)
- [the compound Chloride results in increased abundance of the compound] which results in increased secretion of IL1B protein (PMID 34510229)
- [the compound co-treated with 2,2',4,4'-tetrabromodiphenyl ether] results in increased expression of IL1B mRNA (PMID 37357614)
- [the compound co-treated with Adenosine Triphosphate] results in increased expression of and results in increased secretion of IL1B protein (PMID 31463135)
- the compound results in increased expression of and results in increased secretion of IL1B protein (PMID 18082304)
- GSK872 inhibits the reaction [[the compound co-treated with 2,2',4,4'-tetrabromodiphenyl ether] results in increased expression of IL1B mRNA] (PMID 37357614)
- GSK872 inhibits the reaction [the compound results in increased expression of IL1B mRNA] (PMID 37357614)
- MIR181A2 inhibits the reaction [the compound results in increased expression of IL1B mRNA] (PMID 31463135)
- NLRP3 protein affects the reaction [[the compound Chloride results in increased abundance of the compound] which results in increased expression of and results in increased secretion of IL1B protein] (PMID 34510229)
- NLRP3 protein affects the reaction [[the compound Chloride results in increased abundance of the compound] which results in increased expression of IL1B mRNA] (PMID 34510229)
- [the compound analog co-treated with Selenium analog co-treated with zinc sulfide analog] results in decreased expression of IL1R2 mRNA (PMID 21481475)
- [the compound analog co-treated with Selenium analog co-treated with zinc sulfide analog] results in decreased expression of IL1RAPL2 mRNA (PMID 21481475)
- [the compound analog co-treated with Selenium analog co-treated with zinc sulfide analog] results in decreased expression of IL1RL2 mRNA (PMID 21481475)
- [the compound Chloride results in increased abundance of the compound] which results in decreased expression of IL1RL2 mRNA (PMID 35301059)
- [the compound analog co-treated with Selenium analog co-treated with zinc sulfide analog] results in decreased expression of IL1RN mRNA (PMID 21481475)
- [the compound Chloride results in increased abundance of the compound] which results in decreased expression of IL22RA2 mRNA (PMID 35301059)
- [the compound Chloride results in increased abundance of the compound] which results in increased expression of IL26 mRNA (PMID 35301059)
- [the compound Chloride results in increased abundance of the compound] which results in decreased expression of IL31RA mRNA (PMID 35301059)
- [the compound Chloride results in increased abundance of the compound] which results in increased expression of IL33 mRNA (PMID 31738976)
- [the compound analog co-treated with Selenium analog co-treated with zinc sulfide analog] results in increased expression of IL37 mRNA (PMID 21481475)
- 4-(2-phenyl-5,7-bis(trifluoromethyl)pyrazolo(1,5-a)pyrimidin-3-yl)phenol inhibits the reaction [[the compound Chloride results in increased abundance of the compound] which results in increased expression of IL6 mRNA] (PMID 30478740)
- [Asian ginseng co-treated with U 0126] inhibits the reaction [[cadmium sulfate results in increased abundance of the compound] which results in increased expression of IL6 mRNA] (PMID 36090678)
- Asian ginseng inhibits the reaction [[cadmium sulfate results in increased abundance of the compound] which results in increased expression of IL6 mRNA] (PMID 36090678)
- [the compound analog co-treated with Selenium analog co-treated with zinc sulfide analog] results in increased expression of IL6 mRNA (PMID 21481475)
- [the compound Chloride results in increased abundance of the compound] which affects the expression of IL6 mRNA (PMID 36602393)
- [[the compound Chloride results in increased abundance of the compound] which co-treated with Palmitic Acid] results in increased expression of IL6 mRNA (PMID 39296152)
- [the compound Chloride results in increased abundance of the compound] which results in decreased expression of IL6 mRNA (PMID 35301059)
- [the compound Chloride results in increased abundance of the compound] which results in increased expression of IL6 mRNA (PMID 30478740, 36602393)
- the compound promotes the reaction [Lipopolysaccharides results in increased expression of IL6 mRNA] (PMID 27496894)
- the compound promotes the reaction [Lipopolysaccharides results in increased secretion of IL6 protein] (PMID 27496894)
- the compound results in increased expression of and results in increased secretion of IL6 protein (PMID 18082304)
- [cadmium sulfate results in increased abundance of the compound] which results in increased expression of IL6 mRNA (PMID 36090678)
- Levofloxacin inhibits the reaction [the compound results in increased secretion of IL6 protein] (PMID 39808652)
- Moxifloxacin inhibits the reaction [the compound results in increased secretion of IL6 protein] (PMID 39808652)
- SB 203580 inhibits the reaction [[the compound Chloride results in increased abundance of the compound] which results in increased expression of IL6 mRNA] (PMID 30478740)
- U 0126 inhibits the reaction [[cadmium sulfate results in increased abundance of the compound] which results in increased expression of IL6 mRNA] (PMID 36090678)
- [the compound Chloride results in increased abundance of the compound] which results in increased expression of ILF3 mRNA (PMID 35301059)
- [the compound Chloride results in increased abundance of the compound] which results in increased expression of ILRUN mRNA (PMID 35301059)
- Selenium inhibits the reaction [the compound results in increased expression of IMMP2L mRNA] (PMID 34773240)
- [the compound Chloride results in increased abundance of the compound] which results in decreased expression of INF2 mRNA (PMID 35301059)
- [the compound Chloride results in increased abundance of the compound] which results in increased expression of ING3 mRNA (PMID 35301059)
- [the compound Chloride results in increased abundance of the compound] which results in increased expression of and results in decreased secretion of INHBA protein (PMID 30804470)
- [the compound Chloride results in increased abundance of the compound] which results in increased expression of INHBA mRNA (PMID 30804470)
- [the compound Chloride results in increased abundance of the compound] which results in decreased expression of INKA2 mRNA (PMID 35301059)
- [the compound Chloride results in increased abundance of the compound] which results in decreased expression of INO80D mRNA (PMID 35301059)
- [the compound Chloride results in increased abundance of the compound] which results in decreased expression of INPP5D mRNA (PMID 35301059)
- [the compound Chloride results in increased abundance of the compound] inhibits the reaction [Glucose results in increased secretion of INS protein] (PMID 31555879)
- [the compound Chloride results in increased abundance of the compound] which results in increased expression of INSIG2 mRNA (PMID 35301059)
- [the compound Chloride results in increased abundance of the compound] which results in decreased expression of INSL3 mRNA (PMID 35301059)
- [the compound Chloride results in increased abundance of the compound] which results in increased expression of INTU mRNA (PMID 35301059)
- [the compound Chloride results in increased abundance of the compound] which results in decreased expression of INVS mRNA (PMID 35301059)
- 2-bromopalmitate inhibits the reaction [[the compound Chloride results in increased abundance of the compound] which results in increased palmitoylation of IPO7 protein] (PMID 38195004)
- [the compound Chloride results in increased abundance of the compound] which results in increased palmitoylation of IPO7 protein (PMID 38195004)
- [the compound Chloride results in increased abundance of the compound] which results in increased expression of IPP mRNA (PMID 35301059)
- [the compound Chloride results in increased abundance of the compound] which results in decreased expression of IQCF4P mRNA (PMID 35301059)
- [the compound Chloride results in increased abundance of the compound] which results in decreased expression of IQCN mRNA (PMID 35301059)
- [the compound Chloride results in increased abundance of the compound] which results in decreased expression of IRAG2 mRNA (PMID 35301059)
- [the compound Chloride results in increased abundance of the compound] which results in increased expression of IRAK1 mRNA (PMID 35301059)
- [the compound analog co-treated with Selenium analog co-treated with zinc sulfide analog] results in increased expression of IRAK2 mRNA (PMID 21481475)
- [the compound Chloride results in increased abundance of the compound] which results in increased expression of IREB2 mRNA (PMID 35301059)
- [the compound Chloride results in increased abundance of the compound] which results in increased ubiquitination of IRF3 protein (PMID 33040242)
- [the compound Chloride results in increased abundance of the compound] which results in decreased expression of IRF6 mRNA (PMID 29741670)
- [the compound Chloride results in increased abundance of the compound] inhibits the reaction [Palmitic Acid results in increased phosphorylation of IRS1 protein] (PMID 39296152)
- [the compound Chloride results in increased abundance of the compound] which results in decreased expression of IRS2 mRNA (PMID 35301059)
- [Glucose co-treated with the compound] results in decreased phosphorylation of IRS2 protein (PMID 39191366)
- [the compound Chloride results in increased abundance of the compound] which results in decreased expression of ISL1 mRNA (PMID 35301059)
- [the compound Chloride results in increased abundance of the compound] which results in decreased expression of ISX mRNA (PMID 35301059)
- [the compound Chloride results in increased abundance of the compound] which results in increased expression of ITGA4 mRNA (PMID 35301059)
- 2-bromopalmitate inhibits the reaction [[the compound Chloride results in increased abundance of the compound] which results in increased palmitoylation of ITGA5 protein] (PMID 38195004)
- [the compound Chloride results in increased abundance of the compound] which results in decreased expression of ITGA5 mRNA (PMID 29741670)
- [the compound Chloride results in increased abundance of the compound] which results in increased palmitoylation of ITGA5 protein (PMID 38195004)
- MIR146B affects the reaction [the compound results in decreased expression of ITGA6 mRNA] (PMID 34953275)
- MIR6769B affects the reaction [the compound results in decreased expression of ITGA6 mRNA] (PMID 34953275)
- [the compound Chloride results in increased abundance of the compound] which results in increased expression of ITGA7 mRNA (PMID 35301059)
- [the compound Chloride results in increased abundance of the compound] which results in decreased expression of ITGAD mRNA (PMID 35301059)
- [the compound Chloride results in increased abundance of the compound] which results in decreased expression of ITGAM mRNA (PMID 35301059)
- [the compound co-treated with Calcitriol] results in increased expression of ITGAM protein (PMID 20868229)
- U 0126 inhibits the reaction [[the compound co-treated with Calcitriol] results in increased expression of ITGAM protein] (PMID 20868229)
- 2-bromopalmitate inhibits the reaction [[the compound Chloride results in increased abundance of the compound] which results in increased palmitoylation of ITGAV protein] (PMID 38195004)
- [the compound Chloride results in increased abundance of the compound] which results in increased palmitoylation of ITGAV protein (PMID 38195004)
- [the compound Chloride results in increased abundance of the compound] which affects the expression of ITGB1 protein (PMID 33040242)
- UCHL1 protein affects the reaction [[the compound Chloride results in increased abundance of the compound] which affects the expression of ITGB1 protein] (PMID 33040242)
- [the compound Chloride results in increased abundance of the compound] which results in increased expression of ITGB1BP1 mRNA (PMID 35301059)
- [the compound Chloride results in increased abundance of the compound] which results in decreased expression of ITGB4 mRNA (PMID 35301059)
- [the compound Chloride results in increased abundance of the compound] which results in decreased expression of ITGB6 mRNA (PMID 35301059)
- ITIH1 protein binds to the compound (PMID 23896426)
- ITIH2 protein binds to the compound (PMID 23896426)
- ITIH4 protein binds to the compound (PMID 23896426)
- 2-bromopalmitate inhibits the reaction [[the compound Chloride results in increased abundance of the compound] which results in increased palmitoylation of ITM2C protein] (PMID 38195004)
- [the compound Chloride results in increased abundance of the compound] which results in increased palmitoylation of ITM2C protein (PMID 38195004)
- [the compound Chloride results in increased abundance of the compound] which results in increased expression of ITPA mRNA (PMID 35301059)
- [the compound Chloride results in increased abundance of the compound] which results in increased expression of ITPR2 mRNA (PMID 35301059)
- [the compound Chloride results in increased abundance of the compound] which results in increased expression of ITPRID2 mRNA (PMID 35301059)
- [the compound Chloride results in increased abundance of the compound] which results in increased expression of ITSN1 mRNA (PMID 35301059)
- [the compound Chloride results in increased abundance of the compound] which results in increased expression of IVD mRNA (PMID 35301059)
- [the compound Chloride results in increased abundance of the compound] which results in increased expression of IVNS1ABP mRNA (PMID 35301059)
- [the compound Chloride results in increased abundance of the compound] which results in increased expression of JADE1 mRNA (PMID 35301059)
- [the compound Chloride results in increased abundance of the compound] which results in increased expression of JAGN1 mRNA (PMID 35301059)
- [the compound Chloride results in increased abundance of the compound] which results in decreased expression of JAZF1 mRNA (PMID 35301059)
- JCHAIN protein binds to the compound (PMID 23896426)
- [the compound Chloride results in increased abundance of the compound] which results in decreased expression of JMJD1C mRNA (PMID 35301059)
- [the compound Chloride results in increased abundance of the compound] which results in decreased expression of JMY mRNA (PMID 35301059)
- [Asian ginseng co-treated with U 0126] inhibits the reaction [[cadmium sulfate results in increased abundance of the compound] which results in increased expression of JUN mRNA] (PMID 36090678)
- Asian ginseng inhibits the reaction [[cadmium sulfate results in increased abundance of the compound] which results in increased expression of JUN mRNA] (PMID 36090678)
- Asian ginseng inhibits the reaction [[cadmium sulfate results in increased abundance of the compound] which results in increased phosphorylation of JUN protein] (PMID 36090678)
- [the compound Chloride results in increased abundance of the compound] which results in increased expression of JUN mRNA (PMID 35301059)
- the compound promotes the reaction [JUN protein binds to MYC promoter] (PMID 24015267)
- [cadmium sulfate results in increased abundance of the compound] which results in increased expression of JUN mRNA (PMID 36090678)
- [cadmium sulfate results in increased abundance of the compound] which results in increased phosphorylation of JUN protein (PMID 36090678)
- Fulvestrant inhibits the reaction [the compound results in increased expression of JUN mRNA] (PMID 17125913)
- pyrazolanthrone inhibits the reaction [the compound results in increased phosphorylation of JUN protein] (PMID 26514923)
- U 0126 inhibits the reaction [[cadmium sulfate results in increased abundance of the compound] which results in increased expression of JUN mRNA] (PMID 36090678)
- [the compound Chloride results in increased abundance of the compound] which results in increased expression of JUNB mRNA (PMID 36602393)
- the compound inhibits the reaction [Fulvestrant results in increased expression of JUNB mRNA] (PMID 31646340)
- Fulvestrant inhibits the reaction [the compound results in increased expression of JUNB mRNA] (PMID 31646340)
- 2-bromopalmitate inhibits the reaction [[the compound Chloride results in increased abundance of the compound] which results in increased palmitoylation of JUP protein] (PMID 38195004)
- [the compound Chloride results in increased abundance of the compound] which results in increased palmitoylation of JUP protein (PMID 38195004)
- JUP protein binds to the compound (PMID 23896426)
- [the compound Chloride results in increased abundance of the compound] which results in decreased expression of KANSL1 mRNA (PMID 35301059)
- [the compound Chloride results in increased abundance of the compound] which results in decreased expression of KANSL3 mRNA (PMID 35301059)
- [the compound Chloride results in increased abundance of the compound] which results in increased expression of KBTBD6 mRNA (PMID 35301059)
- [the compound Chloride results in increased abundance of the compound] which results in increased expression of KCNAB1 mRNA (PMID 35301059)
- [the compound Chloride results in increased abundance of the compound] which results in decreased expression of KCNIP3 mRNA (PMID 35301059)
- 2-bromopalmitate inhibits the reaction [[the compound Chloride results in increased abundance of the compound] which results in increased palmitoylation of KCNMA1 protein] (PMID 38195004)
- [the compound Chloride results in increased abundance of the compound] which results in increased palmitoylation of KCNMA1 protein (PMID 38195004)
- Selenium inhibits the reaction [the compound results in increased expression of KCNMA1 mRNA] (PMID 34773240)
- [the compound Chloride results in increased abundance of the compound] which results in increased expression of KCNMB3 mRNA (PMID 35301059)
- [the compound Chloride results in increased abundance of the compound] which results in decreased expression of KCNQ5 mRNA (PMID 35301059)
- [the compound Chloride results in increased abundance of the compound] which results in decreased expression of KCTD1 mRNA (PMID 35301059)
- [the compound Chloride results in increased abundance of the compound] which results in decreased expression of KCTD21 mRNA (PMID 35301059)
- [the compound Chloride results in increased abundance of the compound] which results in decreased expression of KCTD7 mRNA (PMID 35301059)
- [the compound Chloride results in increased abundance of the compound] which results in increased expression of KDM5A mRNA (PMID 35301059)
- [the compound Chloride results in increased abundance of the compound] which results in decreased expression of KDM6B mRNA (PMID 35301059)
- 2-bromopalmitate inhibits the reaction [[the compound Chloride results in increased abundance of the compound] which results in increased palmitoylation of KIAA1217 protein] (PMID 38195004)
- [the compound Chloride results in increased abundance of the compound] which results in decreased expression of KIAA1217 mRNA (PMID 35301059)
- [the compound Chloride results in increased abundance of the compound] which results in increased palmitoylation of KIAA1217 protein (PMID 38195004)
- [the compound Chloride results in increased abundance of the compound] which results in decreased expression of KIAA1549L mRNA (PMID 35301059)
- 2-bromopalmitate inhibits the reaction [[the compound Chloride results in increased abundance of the compound] which results in increased palmitoylation of KIAA2013 protein] (PMID 38195004)
- [the compound Chloride results in increased abundance of the compound] which results in increased palmitoylation of KIAA2013 protein (PMID 38195004)

Compound: Cadmium (MeSH D002104)
